Immt: innate immunity interactions
Curated in InnateDB. Organism: Mus musculus.

- Eed physically associates with Immt (physical association). coimmunoprecipitation, stem cell, embryo, PMID 24457600